Organism: Homo sapiens
Category: Metabolite Pathway / Drug Action

Compounds and other labels in the diagram:
Simvastatin

Pathway: Simvastatin Drug Metabolism Action Pathway (SMP0143086, PW144754)